Ortholog: classical protein kinase C alpha type
KEGG ortholog K02677
Symbol: PRKCA
EC: 2.7.11.13

Pathways
EGFR tyrosine kinase inhibitor resistance (map01521)
MAPK signaling pathway (map04010)
MAPK signaling pathway - yeast (map04011)
ErbB signaling pathway (map04012)
Ras signaling pathway (map04014)
Rap1 signaling pathway (map04015)
Calcium signaling pathway (map04020)
HIF-1 signaling pathway (map04066)
Phosphatidylinositol signaling system (map04070)
Sphingolipid signaling pathway (map04071)
Phospholipase D signaling pathway (map04072)
Neuroactive ligand signaling (map04082)
Mitophagy - yeast (map04139)
mTOR signaling pathway (map04150)
PI3K-Akt signaling pathway (map04151)
Adrenergic signaling in cardiomyocytes (map04261)
Vascular smooth muscle contraction (map04270)
Wnt signaling pathway (map04310)
Axon guidance (map04360)
VEGF signaling pathway (map04370)
Focal adhesion (map04510)
IgSF CAM signaling (map04517)
Gap junction (map04540)
Neutrophil extracellular trap formation (map04613)
Natural killer cell mediated cytotoxicity (map04650)
Fc epsilon RI signaling pathway (map04664)
Fc gamma R-mediated phagocytosis (map04666)
Leukocyte transendothelial migration (map04670)
Circadian entrainment (map04713)
Long-term potentiation (map04720)
Retrograde endocannabinoid signaling (map04723)
Glutamatergic synapse (map04724)
Cholinergic synapse (map04725)
Serotonergic synapse (map04726)
GABAergic synapse (map04727)
Dopaminergic synapse (map04728)
Long-term depression (map04730)
Phototransduction - fly (map04745)
Inflammatory mediator regulation of TRP channels (map04750)
Insulin secretion (map04911)
GnRH signaling pathway (map04912)
Melanogenesis (map04916)
Thyroid hormone synthesis (map04918)
Thyroid hormone signaling pathway (map04919)
Oxytocin signaling pathway (map04921)
Aldosterone synthesis and secretion (map04925)
Relaxin signaling pathway (map04926)
Parathyroid hormone synthesis, secretion and action (map04928)
GnRH secretion (map04929)
AGE-RAGE signaling pathway in diabetic complications (map04933)
Growth hormone synthesis, secretion and action (map04935)
Aldosterone-regulated sodium reabsorption (map04960)
Endocrine and other factor-regulated calcium reabsorption (map04961)
Salivary secretion (map04970)
Gastric acid secretion (map04971)
Pancreatic secretion (map04972)
Spinocerebellar ataxia (map05017)
Pathways of neurodegeneration - multiple diseases (map05022)
Amphetamine addiction (map05031)
Morphine addiction (map05032)
Vibrio cholerae infection (map05110)
African trypanosomiasis (map05143)
Amoebiasis (map05146)
Hepatitis B (map05161)
Human cytomegalovirus infection (map05163)
Influenza A (map05164)
Human immunodeficiency virus 1 infection (map05170)
Coronavirus disease - COVID-19 (map05171)
Pathways in cancer (map05200)
Proteoglycans in cancer (map05205)
MicroRNAs in cancer (map05206)
Chemical carcinogenesis - receptor activation (map05207)
Glioma (map05214)
Non-small cell lung cancer (map05223)
Hepatocellular carcinoma (map05225)
Choline metabolism in cancer (map05231)
Diabetic cardiomyopathy (map05415)
Lipid and atherosclerosis (map05417)

Functional classification
KEGG Orthology (KO) > Brite Hierarchies > Protein families: metabolism > Protein kinases
KEGG Orthology (KO) > Brite Hierarchies > Protein families: genetic information processing > Membrane trafficking
Enzymes > 2. Transferases > 2.7  Transferring phosphorus-containing groups > 2.7.11  Protein-serine/threonine kinases > 2.7.11.13  protein kinase C
Protein kinases > Serine/threonine kinases: AGC group > PKC family [OT]
Membrane trafficking > Endocytosis > Lipid raft mediated endocytosis > Caveolin-mediated endocytosis

Genes in model organisms
Homo sapiens (human): PRKCA, PRKCB, PRKCG
Mus musculus (house mouse): Prkca, Prkcb
Drosophila melanogaster (fruit fly): inaC, Pkc53E
Caenorhabditis elegans (nematode): pkc-2
Saccharomyces cerevisiae (budding yeast): PKC1
Rattus norvegicus (rat): Prkca
Danio rerio (zebrafish): prkcab, prkcaa
Schizosaccharomyces pombe (fission yeast): pck2, pck1

Cross-references
COG: COG0515
GO: 0004697

References
Finkenzeller G et al. Sequence of human protein kinase C alpha. Nucleic Acids Res 18:2183 (1990) PMID:2336401
Kolch W et al. Protein kinase C alpha activates RAF-1 by direct phosphorylation. Nature 364:249-52 (1993) PMID:8321321
Darieva Z et al. Protein kinase C regulates late cell cycle-dependent gene expression. Mol Cell Biol 32:4651-61 (2012) doi:10.1128/MCB.06000-11
